Phenylbutyrates
Mus musculus, Comparative Toxicogenomics Database, MeSH D010654

Interactions in context:
- Phenylbutyrates inhibits the reaction [Fructose results in increased expression of ACACA mRNA] (PMID 22698815)
- Phenylbutyrates inhibits the reaction [Cadmium Chloride affects the localization of CYCS protein] (PMID 21908765)
- Phenylbutyrates inhibits the reaction [Cadmium Chloride results in increased expression of DDIT3 protein] (PMID 21908765)
- Phenylbutyrates inhibits the reaction [Fructose results in increased phosphorylation of EIF2AK3 protein] (PMID 22698815)
- Phenylbutyrates inhibits the reaction [Cadmium Chloride results in increased expression of EIF2S1 protein modified form] (PMID 21908765)
- Phenylbutyrates inhibits the reaction [Fructose results in increased phosphorylation of EIF2S1 protein] (PMID 22698815)
- Phenylbutyrates inhibits the reaction [Fructose results in increased expression of FASN mRNA] (PMID 22698815)
- Phenylbutyrates inhibits the reaction [Fructose results in increased expression of HSPA5 protein] (PMID 22698815)
- Phenylbutyrates inhibits the reaction [Fructose results in decreased expression of INSIG1 protein] (PMID 22698815)
- Phenylbutyrates inhibits the reaction [Fructose results in increased expression of SCD1 mRNA] (PMID 22698815)
- Phenylbutyrates inhibits the reaction [Fructose affects the localization of SREBF1 protein alternative form] (PMID 22698815)
- Phenylbutyrates inhibits the reaction [Fructose results in increased expression of SREBF1 mRNA] (PMID 22698815)
- Phenylbutyrates inhibits the reaction [Fructose results in increased expression of TRIB3 mRNA] (PMID 22698815)
- Phenylbutyrates inhibits the reaction [Cadmium Chloride results in increased expression of XBP1 mRNA alternative form] (PMID 21908765)
